Organism: Homo sapiens

Complexes listed under this subunit:
- HT_DM_Cluster321: [this subunit], PLEKHM3, PLEKHM1 [Compleat; PMID 22036573]

Subunit: DEF8